Possible pathways for immunogenic activation in response to autologous iPSCs-whole cell vaccines
Strategies for Cancer Immunotherapy Using Induced Pluripotency Stem Cells-Based Vaccines. Bruno Bernardes de Jesus, et al. Cancers (Basel). 2020 Dec;12(12):3581. PMC7760556, F1

Possible pathways for immunogenic activation in response to autologous iPSCs-whole cell vaccines. In the indirect pathway (1), endogenous APCs uptake antigens in the patient’s body. The expression of HSPs in iPSCs is likely to promote cross-presentation by APCs (e.g., DCs) which are able to capture and process antigens, converting proteins to peptides that are presented on MHC molecules. This is followed by specific binding of a TCR on T cells in draining lymph nodes to its cognate peptide-MHC complex displayed on an APC-like, macrophages or DCs. Two signals are required for T-cell activation. Binding between the MHC/peptide complex on the APC and the TCR for antigen on the T cell is the first signal. The second signal is provided when co-stimulatory molecules (e.g., CD40 or CD80/86 on the APCs and CD40L or CD28 on T cells, respectively) are ligated. In the direct pathway (2), iPSCs express low levels of MHC class I and can directly present peptides to CD8+ T cells without the need of APCs. Still, cytokines secreted by activated T cells are necessary as recognition of antigen alone is insufficient to induce full activation of naïve CD8+ T cells. As a result of T-cell activation, the APCs or T cells secrete cytokines that drive lineage differentiation into effector killing cytotoxic T cells that can lead to tumor regression (3). Abbreviations: APCs, antigen-presenting cells; DCs, dendritic cells; iPSC, induced pluripotent stem cell; MHC, major histocompatibility complex; TCR, T-cell receptor; HSPs, heat shock proteins. This figure was created using Servier Medical Art templates, which are licensed under a Creative Commons Attribution 3.0 Unported License; https://smart.servier.com.

Text mining of the figure suggests these Homo sapiens genes: APCS, CD28, CD40, DES, CD80, CD86
